Pathway: glycogen biosynthesis
Organism: Nitrosomonas eutropha (strain DSM 101675 / C91 / Nm57)

Class: Glycan biosynthesis

Member: Glycogen synthase, gene glgA (Neut_0608), UniProt Q0AIE6, EC 2.4.1.21
  [(1->4)-alpha-D-glucosyl](n) + ADP-alpha-D-glucose = [(1->4)-alpha-D-glucosyl](n+1) + ADP + H(+) [RHEA:18189]
  Evidence for the pathway: by sequence model
Member: 1,4-alpha-glucan branching enzyme GlgB, gene glgB (Neut_1291), UniProt Q0AGJ0, EC 2.4.1.18
  Transfers a segment of a (1->4)-alpha-D-glucan chain to a primary hydroxy group in a similar glucan chain.
  Function: Catalyzes the formation of the alpha-1,6-glucosidic linkages in glycogen by scission of a 1,4-alpha-linked oligosaccharide from growing alpha-1,4-glucan chains and the subsequent attachment of the oligosaccharide to the alpha-1,6 position.
  Evidence for the pathway: by sequence model
